Recognition and association of DNA glycosylase with site containing an affected pyrimidine
Signed pathway graph from Reactome. Organism: Homo sapiens.

hNTH1 glycosylase:dihydrouracil complex is a complex of NTHL1
hNTH1 glycosylase:cytosine glycol complex is a complex of NTHL1
hNTH1 glycosylase:thymine glycol is a complex of NTHL1
hNTH1 glycosylase: foramidopyrimidine complex is a complex of NTHL1
TDG glycosylase:ethenocytosine complex is a complex of TDG
TDG glycosylase:thymine complex is a complex of TDG
TDG glycosylase:uracil complex is a complex of TDG
UNG2 glycosylase:5-hydroxyuracil complex is a complex of CCNO
UNG2 glycosylase:uracil complex is a complex of CCNO
MBD4 glycosylase:uracil complex is a complex of UniProt:O95243-1 MBD4
MBD4 glycosylase:thymine complex is a complex of UniProt:O95243-1 MBD4
hSMUG1glycosylase:uracil complex is a complex of SMUG1

Genes (5): CCNO, MBD4, NTHL1, SMUG1, TDG